# D-lysine oxidase
KEGG ortholog K26064
Symbol: amaD

## Reactions catalysed
  D-Lysine <=> 6-Amino-2-oxohexanoate (R13034)

## Pathways
  Lysine degradation (map00310)
  Metabolic pathways (map01100)
  Microbial metabolism in diverse environments (map01120)

## Modules
  Lysine degradation, bacteria, L-lysine => D-lysine => succinate (M00960)

## Cross-references
  COG: COG0665
  GO: 0043912

## References
  Revelles O et al. Identification of the initial steps in D-lysine catabolism in Pseudomonas putida. J Bacteriol 189:2787-92 (2007) PMID:17259313
  Thompson MG et al. Robust Characterization of Two Distinct Glutarate Sensing Transcription Factors of Pseudomonas putida l-Lysine Metabolism. ACS Synth Biol 8:2385-2396 (2019) PMID:31518500
